N-Methylmorpholine-N-oxide: biotransformation pathway (enviPath, EAWAG-BBD)

N-Methylmorpholine-N-oxide (MMO) is a common industrial solvent used in the production of cellulose fibers. Currently, it is the only such compound known that has the ability to solvate cellulose for downstream utilization in fiber production ([http://www.ncbi.nlm.nih.gov/pubmed/9821255|Meister et al., 1998]). It is an integral component of the Lyocell process used for such previously mentioned purposes ([http://www.ncbi.nlm.nih.gov/pubmed/17686653|Konkin et al., 2008]). The highly polar nature of MMO provides an excellent solvent for disruption of the extensive hydrogen-bonded network formed by carbohydrate polymers ([http://www.ncbi.nlm.nih.gov/pubmed/18713663|Kuo et al., 2009]). MMO has also been shown to be useful in the production of biofuels; pretreatment of cellulosic biomass such as sugarcane with the compound was shown to increase the degree of downstream enzymatic hydrolysis for improved yields following fermentation ([http://www.ncbi.nlm.nih.gov/pubmed/17686653|Konkin et al., 2008]). Until the discovery of certain microbial species that contain the machinery to metabolize N-methylmorpholine-N-oxide, this compound was thought to be environmentally persistent ([http://www.ncbi.nlm.nih.gov/pubmed/9821255|Meister et al., 1998]). Strains of E. coli have the ability to initiate the biotransformation of MMO to N-methylmorpholine ([http://www.ncbi.nlm.nih.gov/pubmed/8639717|Iobbi-Nivol et al., 1996]). Subsequent conversion to morpholine then enables its complete metabolism by strains of Mycobacterium via glycolate-ethanolamine pathways ([http://www.ncbi.nlm.nih.gov/pubmed/11549020|Sielaff et al., 2001] and [http://www.ncbi.nlm.nih.gov/pubmed/10832636|Schrader et al., 2000]).